APOC4, apolipoprotein C-IV (Homo sapiens)
=========================================

Lipid-related gene in the LIPID MAPS Proteome Database (LMP001570). Gene ID 346. UniProt P55056.

Synonyms: APO-CIV; APOC-IV
Alternate names: apolipoprotein C-IV; apolipoprotein C4
Map Location: 19q13.2
Summary: This gene encodes a lipid-binding protein belonging to the apolipoprotein gene family. The protein is thought to play a role in lipid metabolism. Polymorphisms in this gene may influence circulating lipid levels and may be associated with coronary artery disease risk. This gene is present in a cluster with other related apolipoprotein genes on chromosome 19. Naturally occurring read-through transcription exists between this gene and the neighboring downstream apolipoprotein C-II (APOC2) gene. [provided by RefSeq, Mar 2011]
Function: May participate in lipoprotein metabolism.
Similarity: Belongs to the apolipoprotein C4 family.
Subcellular Location: Secreted.
Tissue Specificity: Expressed by the liver and secreted in plasma.
GO function: lipid transporter activity (TAS)
GO process: lipid metabolic process (TAS); positive regulation of sequestering of triglyceride (IMP); triglyceride homeostasis (IMP)
GO component: high-density lipoprotein particle (IDA); very-low-density lipoprotein particle (IDA)
Domains: Apolipoprotein C-IV